Organism: Penicillium terrestre LM2
Core enzymes: PR-PKS, TC (Pyr4), PT (UbiA)

Genes, in cluster order
- macR (QBC75452.1): transcription factor MacR
- macC (QBC75451.1): cytochrome P450 monooxygenase MacC
- macB (QBC75450.1): decarboxylase MacB
- macG (QBC75449.1): UbiA-like prenyltransferase MacG
- macA (QBC75448.1): polyketide synthase MacA
- macH (QBC75447.1): cytochrome P450 monooxygenase MacH
- macI (QBC75446.1): acyltransferase MacI
- macD (QBC75445.1): short-chain dehydrogenase/reductase MacD
- macE (QBC75444.1): cupin domain-containing protein MacE
- macJ (QBC75443.1): terpene cyclase MacJ
- macF (QBC75442.1): FAD-linked oxidoreductase MacF

References: PMID 28926261, doi:10.1021/acs.orglett.7b02653

The cluster makes 4'-oxomacrophorin D (FunBGCs FBGC00131).